Data on one enzyme class from the literature (BRENDA) (part 6 of 8)
Reaction: a 3-oxo-5alpha-steroid + NADP+ = a 3-oxo-DELTA4-steroid + NADPH + H+

KM (continued):
- 0.12 mM for progesterone; Rattus norvegicus [Bertics 1985]
- 0.13 mM for NADPH; Digitalis purpurea, Digitalis lanata [Seitz 1994, Wendroth 1990]
- 0.14 mM for cortisone; Rattus norvegicus [McGuire 1960]
- 0.18 mM for NADPH (enzyme mutant G196S); Homo sapiens [Wigley 1994]
- 0.316 mM for NADPH (enzyme mutant G183S); Homo sapiens [Wigley 1994]
- 0.325 mM for NADPH (enzyme mutant N193S); Homo sapiens [Wigley 1994]
- 0.34 mM for NADPH (enzyme mutant R171S); Homo sapiens [Wigley 1994]
- 0.401 mM for NADPH (enzyme mutant R246Q); Homo sapiens [Wigley 1994]
- 0.526 mM for NADPH (enzyme mutant P181L); Homo sapiens [Wigley 1994]
- 0.53 mM for NADPH; Rattus norvegicus [McGuire 1960]
- 0.584 mM for NADPH (enzyme mutant R145W); Homo sapiens [Wigley 1994]
- 0.65 mM for NADPH (enzyme mutant R246W); Homo sapiens [Wigley 1994]

Specific activity:
- 0.12 micromol/h/tissue, enzyme activity in cauda epididymis; Rattus norvegicus [Robaire 1977]
- 0.62 micromol/h/tissue, enzyme activity in caput-corpus epididymis; Rattus norvegicus [Robaire 1977]
- significant differences in 5 alpha-R2 activity levels between the cancerous and non-cancerous groups are observed; Homo sapiens [Oliveira 2008]
- 0.000000012 µmol/min/mg (activity in dark grown cultures is slightly higher than in light grown cultures); Digitalis lanata [Lindemann 1997]
- 0.00014 µmol/min/mg (extract from shoot culture); Digitalis lanata [Stuhlemmer 1996]
- 0.00148 µmol/min/mg (female); Mesocricetus auratus [Graef 1981]
- 0.00234 µmol/min/mg (male); Mesocricetus auratus [Graef 1981]
- 0.03413 µmol/min/mg (female); Rattus norvegicus [Graef 1981]
- 0.34 µmol/min/mg (with NADPH); Digitalis lanata [Wendroth 1990]
- 1090 µmol/min/mg; Rattus norvegicus [Moore 1974]
- 1090 µmol/min/mg (male); Rattus norvegicus [Graef 1981]

Function:
- mutations of the SRD5A2 gene, e.g. Leu55Gln, cause 5alpha-reductase type 2 deficiency and masculinization defects of varying degree as a result of a prenatal lack of 5alpha-dihydrotestosterone to predominantly female phenotype newborn patient, detailed overview; Homo sapiens [Walter 2010]
- physiological function (SRD5A2 and dihydrotestosterone play important roles in benign prostatic hyperplasia); Homo sapiens [Wang 2010]
- physiological function (conversion of testosterone to 5alpha-dihydrotestosterone is essential for correct development of genetalia, overview); Homo sapiens [Walter 2010]

Expression:
- androgen regulates the mRNA level of 5alpha reductase isoenzymes in a cell type-specific manner. Regulation occurs at the transcriptional level, and the androgen receptor is necessary for this regulation; Homo sapiens [Li 2011]
- androgen regulates the mRNA level of 5alpha reductase isoenzymes in a cell type-specific manner. Regulation occurs at the transcriptional level, and the androgen receptor is necessary for this regulation. The androgen receptor is recruited to a negative androgen response element on the promoter of isoform SRD5A3 in vivo and directly binds to the negative androgen response element in vitro; Homo sapiens [Li 2011]
- up-regulated (morphine significantly reduces the testosterone concentration after acute and chronic exposure in the spinal cord. In contrast, the 5alpha-reductase 1 expression and of course dihydrotestosterone levels increase the following chronic morphine administration); Rattus norvegicus [Sharif 2013]
- up-regulated (transcription and expression levels of both 5alpha-reductase isozymes were significantly higher in environmentally stressed rats than in unstressed rats); Rattus norvegicus [Sanchez 2013]

Localisation:
- nuclear and cell-debris fraction; Rattus norvegicus [Cheng 1975a]
- cytoplasm; Homo sapiens [Liu 2008]
- cytoplasmic membrane; Rattus norvegicus [Li 1997, Krause 1980, Karavolas 1993]
- cytosol; Rattus norvegicus, Mesocricetus auratus, Homo sapiens [Li 1997, Krause 1980, Karavolas 1993, Cabeza 2004, Bratoeff 2007]
- endoplasmic reticulum; Digitalis purpurea, Digitalis lanata, Rattus norvegicus [Seitz 1994, Wendroth 1990, Golf 1974, Moore 1974]
- endoplasmic reticulum (fusion protein of enzyme with green fluorescent protein); Ustilago maydis [Basse 2002]
- membrane; Rattus norvegicus [Moore 1975]
- membrane (of endoplasmic reticulum); Rattus norvegicus [Moore 1974]
- microsome; Digitalis lanata, Rattus norvegicus, Sus scrofa, Gallus gallus, Mus musculus, Homo sapiens, Oryctolagus cuniculus, Mesocricetus auratus, Chinchilla chinchilla, Rhinella arenarum [Stuhlemmer 1996, Wilton 1976, Bertics 1985, Bertics 1984b, Ichihara 1987, McGuire 1960, Watkins 1986a, Watkins 1986b, Graef 1981, Blohm 1980, Voigt 1973, Moore 1976, Wallace 1975, Scheer 1983, Shefer 1965, Bhattacharyya 1995, Tian 1995, Cooke 1997, Lee 2004, Sanchez 2008b, Lin 2010, Tesone 2012, Wu 2017]
- mitochondrion; Rattus norvegicus [Shefer 1965]
- nuclear envelope; Rattus norvegicus [Enderle-Schmitt 1989, Moore 1975, Moore 1974]
- nucleus; Homo sapiens, Rattus norvegicus [Wallace 1975, Scheer 1983]
- plastid stroma; Homo sapiens [Cowan 1979]

Source tissue:
- highest activity in organs of acessory reproduction and in liver; Rattus norvegicus [Moore 1975]
- isozymes show different tissue distribution in androgen target organs; Homo sapiens [Occhiato 2004]
- not expressed in muscle or bone; Rattus norvegicus [Borst 2007]
- preembryogenic mass; Digitalis lanata [Lindemann 1997]
- adrenal gland (adrenal 5alpha-reductase expression is decreased in male withdrawal seizure-prone mice); Mus musculus [Tanchuck 2009]
- amygdala; Mus musculus [Tanchuck 2009]
- brain; Rattus norvegicus, Mus musculus [Karavolas 1993, Roselli.C.E.; Snipes 1984, Sanchez 2005, Tanchuck 2009, Sanchez 2013]
- brain (distribution in brain areas); Rattus norvegicus [Li 1997]
- brain (testosterone concentrations during postnatal sexual differentiation of the rat Ccentral nervous system, among other sex-dependent factors, influence brain levels of 5alpha-reductase isozymes in adulthood and the pattern of their regulation by androgen hormones); Rattus norvegicus [Sanchez 2012]
- brain cortex; Mus musculus [Tanchuck 2009]
- brain cortex (prefrontal cortex); Rattus norvegicus [Sanchez 2008b]
- callus; Solanum lycopersicum [Rosati 2005]
- cell suspension culture; Digitalis lanata [Stuhlemmer 1996, Wendroth 1990]
- central nervous system; Rattus norvegicus [Sanchez 2005]
- culture supernatant; Penicillium crustosum [Flores 2003]
- dermal papilla cell (from beard and axillary hair and frontal scalp hair); Homo sapiens [Liu 2008]
- embryo (somatic); Digitalis lanata [Lindemann 1997]
- endometrium (the enzyme is detected in biopsies of pelvic endometriosis); Homo sapiens [Carneiro 2008]
- epididymis; Rattus norvegicus [Moore 1975, Frederiksen 1971, Scheer 1983, Span 1995]
- epididymis (concentrated in caput corpus of epididymis); Rattus norvegicus [Robaire 1977]
- epithelial cell (both type 1 and type 2 isoenzyme, copy number of mRNA and activity of type 1 isoenzyme is significantly higher than type 2); Homo sapiens [Shirakawa 2004]
- fibroblast; Homo sapiens [Liu 2008]
- fibroblast (cultured); Homo sapiens [Moore 1976]
- fibroblast (cultured female and male genital skin fibroblasts); Homo sapiens [Beckmann 1993]
- fibroblast (foreskin, Hs68); Homo sapiens [Occhiato 2004]
- follicular dermal papilla cell; Homo sapiens [Liu 2008]
- genitalia (external); Rattus norvegicus [Moore 1975]
- HaCaT cell; Homo sapiens [Karnsomwan 2017]
- HEK-293 cell; Homo sapiens [McCarthy 2007]
- hippocampus; Mus musculus [Tanchuck 2009]
- HS-68 cell; Homo sapiens [Occhiato 2004]
- hypophysis (anterior); Rattus norvegicus [Karavolas 1993, Bertics 1985, Cheng 1975a]
- hypothalamus; Rattus norvegicus [Krause 1980, Karavolas 1993, Bertics 1984a, Bertics 1984b, Campbell 1989, Cheng 1975b]
- leaf; Digitalis lanata, Arabidopsis thaliana [Lindemann 1997, Rosati 2005]
- leaf (higher levels); Solanum lycopersicum [Rosati 2005]
- leaf (not in young laeves, low activity); Digitalis lanata [Stuhlemmer 1996]
- liver; Rattus norvegicus, Gallus gallus, Mus musculus, Homo sapiens, Sus scrofa, Oryctolagus cuniculus, Mesocricetus auratus, Chinchilla chinchilla [Wilton 1976, Ichihara 1987, McGuire 1960, Graef 1981, Shefer 1965, Bhattacharyya 1995, Matsuda 2002, Rittmaster 2008, Hirata 2007, Lee 2012]
- liver (only isozyme 5alpha-R1); Rattus norvegicus [Lee 2004]
- LNCaP cell; Homo sapiens [Li 2011, Srivilai 2017a, Gent 2019]
- LNCaP cell (prostate cancer cell line); Homo sapiens [Lee 2004]
- LNCaP clone FGC; Homo sapiens [Srivilai 2017b]
- midbrain; Mus musculus [Tanchuck 2009]
- ovary; Rattus norvegicus [Kondo 1986, Koninckx 1979]
- PC-3 cell; Homo sapiens [Gent 2019]
- PrEC cell; Homo sapiens [Assinder 2008]
- prefrontal cortex (similar 5alpha-R1 mRNA expression in female and male rats, 5alpha-R2 mRNA expression significantly higher in females than in males); Rattus norvegicus [Sanchez 2005]
- preputial gland; Rattus norvegicus [Moore 1975]
- prostate; Homo sapiens, Rattus norvegicus [Lee 2004, Woelfling 2004, Borst 2007, Bae 2012, Arellano 2011]
- prostate (benign prostatic hyperplasia tissue, BPH); Homo sapiens [Shirakawa 2004]
- prostate (from gonadectomized male hamster); Mesocricetus auratus [Cabeza 2004]
- prostate (homogenate of); Rattus norvegicus [Picard 2002b]
- prostate (isozymes 5alphaR-1 and 5alphaR-2, only isozyme 5alphaR-1 is found in case of prostate cancer); Homo sapiens [Occhiato 2004]
- prostate (prostate carcinoma DU145 cells or from BPH patients); Rattus norvegicus [Picard 2002a]
- prostate (prostate carcinoma DU145 cells or from benign prostatic hyperplasia patients, BPH); Homo sapiens [Picard 2002a, Picard 2002b]
- prostate (prostate-specific); Homo sapiens [Oliveira 2008]
- prostate adenocarcinoma cell; Homo sapiens [Cussenot 2007]
- prostate cancer cell; Homo sapiens [Onen 2007, Tindall 2008]
- prostate cancer cell (tissues with benign prostatic hyperplasia, primary prostate cancer, prostatic intraepithelial neoplasia, primary prostate cancer treated with neoadjuvant androgen ablation, locally recurrent prostate cancer specimens, and prostate cancer metastases); Homo sapiens [Thomas 2005]
- prostate carcinoma cell; Homo sapiens, Rattus norvegicus [Lee 2004]
- prostate epithelium; Homo sapiens [Assinder 2008]
- prostate gland; Homo sapiens, Rattus norvegicus, Macaca fascicularis, Mesocricetus auratus [Holt 1990a, Holt 1990b, Metcalf 1989, Lotz 1980, Blohm 1980, Quemener 1994, Levy 1995, Span 1995, Ranjan 2002, Makridakis 2005, Guzman 2005, Cussenot 2007, Sanchez 2008a, Bratoeff 2007, Serfling 2007, Tindall 2008, Assinder 2008]
- prostate gland (hyperplastic); Homo sapiens [Thouvenot 1980, Wallace 1975, Cowan 1979]
- prostate gland (studies in DU 145 cells, a human cell-line of low androgen sensitivity derived from a cerebral metastasis of an ephithelial prostate cancer); Homo sapiens [Delos 1994]
- prostate gland (type-2 5alpha-reductase is only found in prostate and other genital tissues, enhancement of type-1 5alpha-reductase is enhanced in prostate cancer); Homo sapiens [Rittmaster 2008]
- prostate gland (ventral); Rattus norvegicus [Enderle-Schmitt 1989, Moore 1975, Moore 1974]
- prostate gland (ventral prostate, activity of both isoform I and II is increased after treatment with oxytocin); Rattus norvegicus [Assinder 2004]
- prostate gland cancer cell; Homo sapiens [Gent 2019]
- prostate gland studies in DU 145 cells, a human cell-line of low androgen sensitivity derived from a cerebral metastasis of an ephithelial prostate cancer; Homo sapiens [Kaefer 1996]
- prostate stroma cell; Homo sapiens [Assinder 2008]
- PrSC cell; Homo sapiens [Assinder 2008]
- PWR-1E cell; Homo sapiens [Li 2011]
- root; Solanum lycopersicum [Rosati 2005]
- seed; Arabidopsis thaliana, Solanum lycopersicum [Rosati 2005]
- seminal vesicle; Rattus norvegicus [Moore 1975]
- shoot; Digitalis purpurea [Seitz 1994]
- shoot (culture, light grown); Digitalis lanata [Stuhlemmer 1996]
- skin; Homo sapiens [Voigt 1973, Moore 1976, Rittmaster 2008, Walter 2010]
- skin (female breast skin); Homo sapiens [Ranjan 2002]
- skin (isozymes 5alphaR-1 and 5alphaR-2, dihydrotestosterone overproduction in skin pathologies, overview); Homo sapiens [Occhiato 2004]
- spinal cord; Xenopus laevis, Rattus norvegicus [Jurman 1982, Sharif 2013]
- stem; Solanum lycopersicum [Rosati 2005]
- stromal cell (type 2 isoenzyme); Homo sapiens [Shirakawa 2004]
- testis; Sus scrofa, Rhinella arenarum [Watkins 1986a, Watkins 1986b, Cooke 1997, Tesone 2012]
- testis (decrease in isoenzyme 1 activity and mRNA during testosterone treatment, but not isoenzyme 2. Active immunisation of animals against gonadotrophin-releasing hormone, increase in activity of both isoenzymes); Rattus norvegicus [Pratis 2003]
- testis (postnatal animals, enzyme activity is low in 10-day old testis, peaks between days 20 and 40 during puberty and then declines); Rattus norvegicus [Killian 2003]
- testis 24-26 day old animals, no enzyme activity of isoform II; Mus musculus [Mahendroo 2004]
- thymus; Rattus norvegicus [Sholiton 1980]
- VCaP cell; Homo sapiens [Li 2011]

Enzyme: EC 1.3.1.22: 3-oxo-5alpha-steroid 4-dehydrogenase (NADP+).

References:
[Li 1997] Li, X.; Bertics, P.J.; Karavolas, H.J. Regional distribution of cytosolic and particulate 5alpha-dihydroprogesterone 3alpha-hydroxysteroid oxidoreductases in female rat brain (1997), J. Steroid Biochem. Mol. Biol., 60, 311-318.
[Krause 1980] Krause, J.E.; Karavolas, H.J. Subcellular location of hypothalamic progesterone metabolizing enzymes and evidence for distinct NADH- and NADPH-linked 3alpha-hydroxysteroid oxidoreductase activities (1980), J. Steroid Biochem., 13, 271-280.
[Karavolas 1993] Karavolas, H.J.; Hodges, D.R. Changes in pituitary, hypothalamic and brain progestin-metabolizing enzyme activities during lactation (1993), J. Steroid Biochem. Mol. Biol., 44, 299-303.
[Seitz 1994] Seitz, H.U.; Gaertner, D.E. Enzymes in cardenolide-accumulating shoot cultures of Digitalis purpurea (1994), Plant Cell Tissue Organ Cult., 38, 337-344.
[Bertics 1984a] Bertics, P.J.; Edman, C.F.; Karavolas, H.J. Potent inhibition of the hypothalamic progesterone 5alpha-reductase by a 5alpha-dihydroprogesterone analog (1984), J. Biol. Chem., 259, 107-111.
[Stuhlemmer 1996] Stuhlemmer, U.; Kreis, W. Cardenolide formation and activity of pregnane-modifying enzymes in cell suspension cultures, shoot cultures and leaves of Digitalis lanata (1996), Plant Physiol. Biochem., 34, 85-91.
[Lindemann 1997] Lindemann, P.; Luckner, M. Biosynthesis of pregnane derivatives in somatic embryos of Digitalis lanata (1997), Phytochemistry, 46, 507-513.
[Wilton 1976] Wilton, D.C. Is a Schiff base involved in the mechanism of the DELTA4-3-oxo steroid 5alpha- or 5beta-reductases from mammalian liver? (1976), Biochem. J., 155, 487-491.
[Wendroth 1990] Wendroth, S.; Seitz, H.U. Characterization and localization of progesterone 5alpha-reductase from cell cultures of foxglove (Digitalis lanata EHRH) (1990), Biochem. J., 266, 41-46.
[Bertics 1985] Bertics, P.J.; Karavolas, H.J. Pituitary progesterone 5alpha-reductase: solubilization and partial characterization (1985), J. Steroid Biochem., 22, 795-802.
[Bertics 1984b] Bertics, P.J.; Karavolas, H.J. Partial characterization of the microsomal and solubilized hypothalamic progesterone 5alpha-reductase (1984), J. Steroid Biochem., 21, 305-314.
[Roselli.C.E.; Snipes 1984] Roselli.C.E.; Snipes, C.A. Progesterone 5alpha-reductase in mouse brain (1984), Brain Res., 305, 197-202.
[Holt 1990a] Holt, D.A.; Levy, M.A.; Oh, H.J.; Erb, J.M.; Heaslip, J.I.; Brandt, M.; Lan-Hargest, H.Y.; Metcalf, B.W. Inhibition of steroid 5alpha-reductase by unsaturated 3-carboxysteroids (1990), J. Med. Chem., 33, 943-950.
[Holt 1990b] Holt, D.A.; Levy, M.A.; Ladd, D.L.; Oh, H.J.; Erb, J.M.; Heaslip, J.I.; Brandt, M.; Metcalf, B.M. Steroidal A ring aryl carboxylic acids: a new class of steroid 5alpha-reductase inhibitors (1990), J. Med. Chem., 33, 937-942.
[Metcalf 1989] Metcalf, B.W.; Holt, D.A.; Levy, M.A.; Erb, J.M.; Heaslip, J.I.; Brandt, M.; Oh, H.J. Potent inhibition of human steroid 5alpha-reductase (EC 1.3.1.30) by 3-androstene-3-carboxylic acids (1989), Bioorg. Chem., 17, 372-376.
[Campbell 1989] Campbell, J.S.; Karavolas, H.J. The kinetic mechanism of the hypothalamic progesterone 5alpha-reductase (1989), J. Steroid Biochem., 32, 283-289.
[Cheng 1975a] Cheng, Y.J.; Karavolas, H.J. Properties and subcellular distribution of DELTA4-steroid (progesterone) 5alpha-reductase in rat anterior pituitary (1975), Steroids, 26, 57-71.
[Ichihara 1987] Ichihara, K.; Tanaka, C. Specific stimulation of steroid 5alpha-reductase solubilized from rat liver microsomes by endogenous phosphatidylserine (1987), Biochem. Biophys. Res. Commun., 149, 482-487.
[Cheng 1975b] Cheng, Y.J.; Karavolas, H.J. Subcellular distribution and properties of progesterone (delta4-steroid) 5alpha-reductase in rat medial basal hypothalamus (1975), J. Biol. Chem., 250, 7997-8003.
[McGuire 1960] McGuire, J.S.; Hollis, V.W.; Tomkins, G.M. Some characteristics of the microsomal steroid reductase (5alpha) of rat liver (1960), J. Biol. Chem., 235, 3112-3117.
[Golf 1974] Golf, S.W.; Graef, V.; Staudinger, H. Studies on the mechanism of the DELTA-4-3-oxosteroid-5alpha-reduction in rat liver microsomes (1974), Hoppe-Seyler's Z. Physiol. Chem., 355, 1499-1507.
[Robaire 1977] Robaire, B.; Ewing, L.L.; Zirkin, B.R.; Irby, D.C. Steroid DELTA4-5alpha-reductase and 3alpha-hydroxysteroid dehydrogenase in the rat epididymis (1977), Endocrinology, 101, 1379-1390.
[Enderle-Schmitt 1989] Enderle-Schmitt, U.; Neuhaus, C.; Aumuller, G. Solubilization of nuclear steroid 5alpha-reductase from rat ventral prostate (1989), Biochim. Biophys. Acta, 987, 21-28.
[Moore 1975] Moore, R.J.; Wilson, J.D. Reduced nicotinamide adenine dinucleotide phosphate delta4-3-ketosteroid 5alpha-oxidoreductase (rat ventral prostate) (1975), Methods Enzymol., 36A, 466-474.
[Watkins 1986a] Watkins, W.J.; Goldring, C.E.P.; Gower, D.B. Properties of 4-ene-5alpha-reductase in porcine testicular microsomes (1986), Biochem. Soc. Trans., 14, 339-340.
[Frederiksen 1971] Frederiksen, D.W.; Wilson, J.D. Partial characterization of the nuclear reduced nicotinamide adenine dinucleotide phosphate: DELTA 4-3-ketosteroid 5alpha-oxidoreductase of rat prostate (1971), J. Biol. Chem., 246, 2584-2593.
[Watkins 1986b] Watkins, W.J.; Wilson, L.; Gower, D.B. Solubilization of 4-ene-5alpha-reductase from porcine testicular microsomes (1986), Biochem. Soc. Trans., 14, 979.
[Graef 1981] Graef, V.; Golf, S.W.; Tuschen, M. NADPH: 4-ene-3-oxosteroid-5alpha-reductase and NADH: 4-ene-3-oxosteroid-5alpha-reductase in liver microsomes of different species of animals (1981), J. Steroid Biochem., 14, 883-887.
[Lotz 1980] Lotz, W. Importance of 5alpha-reduction for the trophic effects of androgens on rat accessory sex organs and LH control (1980), J. Steroid Biochem., 13, 1261-1264.
[Sholiton 1980] Sholiton, L.J.; Grossman, C.J.; Taylor, B.B. Rat thymic homogenates convert testosterone to androgenic metabolites (1980), J. Steroid Biochem., 13, 1365-1367.
[Thouvenot 1980] Thouvenot, D.; Morfin, R.F. Interferences of zearalenone, zearalanol or estradiol-17beta with the steroid-metabolizing enzymes of the human prostate gland (1980), J. Steroid Biochem., 13, 1337-1345.
[Kondo 1986] Kondo, K.; Aono, T.; Furubayashi, Y.; Terada, N.; Matsumoto, K. Hormonal regulation of activities of 4-ene-5alpha-reductase and 17beta-ol-dehydrogenase in adult androgene-sterilized rat ovaries (1986), J. Steroid Biochem., 13, 703-705.
[Blohm 1980] Blohm, T.R.; Metcalf, B.W.; Laughlin, M.E.; Sjoerdsma, A.; Schatzman, G.L. Inhibition of testosterone 5alpha-reductase by a proposed enzyme-activated, active site-directed inhibitor (1980), Biochem. Biophys. Res. Commun., 95, 273-280.
[Koninckx 1979] Koninckx, P.; Verhoeven, G.; Heyns, W.; De Moore, P. Biochemical characterization of the NADPH: 4-ene-3-ketosteroid 5alpha-oxidoreductase in rat ovarian suspension cultures (1979), J. Steroid Biochem., 10, 325-333.
[Voigt 1973] Voigt, W.; Hsia, S.I. Further studies on testosterone 5 -reductase of human skin. Structural features of steroid inhibitors (1973), J. Biol. Chem., 248, 4280-4285.
[Moore 1976] Moore, R.J.; Wilson, J.D. Steroid 5alpha-reductase in cultured human fibroblasts. Biochemical and genetic evidence for two distinct enzyme activities (1976), J. Biol. Chem., 251, 5895-5900.
[Wallace 1975] Wallace, A.M.; Grant, J.K. Effect of zinc on androgen metabolism in the human hyperplastic prostate (1975), Biochem. Soc. Trans., 3, 540-542.
[Moore 1974] Moore, R.J.; Wilson, J.D. Extraction of the reduced nicotinamide adenine dinucleotide phosphate:delta 4-3-ketosteroid-5-alpha oxidoreductase of rat prostate with digitonin and potassium chloride (1974), Biochemistry, 13, 450-456.
[Scheer 1983] Scheer, H.; Robaire, B. Solubilization and partial characterization of rat epididymal delta 4-steroid 5alpha-reductase (cholestenone 5alpha-reductase) (1983), Biochem. J., 211, 65-74.
[Cowan 1979] Cowan, R.A.; Cook, B.; Cowan, S.K.; Grant, J.K.; Sirett, D.A.N.; Wallace, A.M. Testosterone 5alpha-reductase and the accumulation of dihydrotestosterone in benign prostatic hyperplasia (1979), J. Steroid Biochem., 11, 609-613.
[Shefer 1965] Shefer, S.; Hauser, S.; Mosbach, E.H. Studies on the biosynthesis of 5alpha-cholestan-3beta-ol 1.Cholestenone of rat liver (1965), J. Biol. Chem., 241, 946-952.
[Jurman 1982] Jurman, M.E.; Erulkar, S.D.; Krieger, N.R. Testosterone 5alpha-reductase in spinal cord of Xenopus laevis (1982), J. Neurochem., 38, 657-661.
[Bhattacharyya 1995] Bhattacharyya, A.K.; Chavan, A.J.; Haley, B.E.; Taylor, M.F.; Collins, D.C. Identification of the NADP(H) binding site of rat liver microsomal 5alpha-reductase (isoenzyme-1): purification of a photolabeled peptide corresponding to the adenine binding domain (1995), Biochemistry, 34, 3663-3669.
[Tian 1995] Tian, G.; Mook, R.; Moss, M.L.; Frye, S.V. Mechanism of time-dependent inhibition of 5alpha-reductases by delta 1-4-azasteroids: Toward perfection of rates of time-dependent inhibition by using ligand-binding energies (1995), Biochemistry, 34, 13453-13459.
[Wigley 1994] Wigley, W.C.; Prihoda, J.S.; Mowszowicz, I.; Mendonca, B.B.; New, M.I.; Wilson, J.D.; Russel, D.W. Natural mutagenesis study of the human steroid 5alpha-reductase 2 isozyme (1994), Biochemistry, 33, 1265-1270.
[Quemener 1994] Quemener, E.; Amet, Y.; Fournier, G.; Di Stefano, S.; Abalain, J.H.; Floch, H.H. Glyosylated nature of testosterone 5alpha-reductase 2 purified from human prostate (1994), Biochem. Biophys. Res. Commun., 205, 296-274.
[Delos 1994] Delos, S.; Iehle, C.; Martin, M.; Raynaud, J.P. Inhibition of the activity of basic 5alpha-reductase (type 1) detected in DU 145 cells and expressed in insect cells (1994), J. Steroid Biochem. Mol. Biol., 48, 347-352.
[Levy 1995] Levy, M.A.; Brandt, M.; Sheedy, K.M.; Holt, D.A.; Heaslip, J.I.; Trill, J.J.; Ryan, P.J.; Morris, R.A.; Garrison, L.M.; Bergsma, D.J. Cloning, expression and functional characterization of type 1 and type 2 steroid 5alpha-reductase from cynomolgus monkey: comparison with human and rat isoenzymes (1995), J. Steroid Biochem. Mol. Biol., 52, 307-319.
[Span 1995] Span, P.N.; Smals, A.G.; Sweep, C.G.; Benraad, T.J. Rat steroid 5alpha-reductase kinetic characteristics: extreme pH-dependancy of the type II isozyme in prostate and epididymis homogenates (1995), J. Steroid Biochem. Mol. Biol., 54, 185-192.
[Beckmann 1993] Beckmann, M.W.; Wieacker, P.; Dereser, M.M.; Flecken, U.; Breckwoldt, M. Influence of steroid hormones on 5alpha-reductase activity in female and male genital skin fibroblats in culture (1993), Acta Endocrinol., 128, 161-167.
[Cooke 1997] Cooke, G.M.; Pothier, F.; Murphy, B.D. The effects of progesterone, 4,16-androstadien-3-one and MK-434 on the kinetics of pig testis microsomal testosterone-4-ene 5alpha-reductase activity (1997), J. Steroid Biochem. Mol. Biol., 60, 353-359.
[Kaefer 1996] Kaefer, M.; Audia, J.E.; Bruchovsky, N.; Goode, R.L.; Hsiao, K.C.; Leibovitch, I.Y.; Krushinski, J.H.; Lee, C; Steidle, C.P.; et al. Charaterization of type I 5alpha-reductase activity in DU145 human prostatic adenocarcinoma cells (1996), J. Steroid Biochem. Mol. Biol., 58, 195-205.
[Matsuda 2002] Matsuda, H.; Yamazaki, M.; Naruo, S.; Asanuma, Y.; Kubo, M. Anti-androgenic and hair growth promoting activities of Lygodii spora (spore of Lygodium japonicum) I. Active constituents inhibiting testosterone 5alpha-reductase (2002), Biol. Pharm. Bull., 25, 622-626.
[Killian 2003] Killian, J.; Pratis, K.; Clifton, R.J.; Stanton, P.G.; Robertson, D.M.; O'Donnell, L. 5alpha-reductase isoenzymes 1 and 2 in the rat testis during postnatal development (2003), Biol. Reprod., 68, 1711-1718.
[Lee 2004] Lee, H.H.; Ho, C.T.; Lin, J.K. Theaflavin-3,3'-digallate and penta-O-galloyl-beta-D-glucose inhibit rat liver microsomal 5alpha-reductase activity and the expression of androgen receptor in LNCaP prostate cancer cells (2004), Carcinogenesis, 25, 1109-1118.
[Cabeza 2004] Cabeza, M.; Flores, E.; Heuze, I.; Sanchez, M.; Bratoeff, E.; Ramirez, E.; Francolugo, V.A. Novel 17 substituted pregnadiene derivatives as 5alpha-reductase inhibitors and their binding affinity for the androgen receptor (2004), Chem. Pharm. Bull., 52, 535-539.
[Assinder 2004] Assinder, S.J.; Johnson, C.; King, K.; Nicholson, H.D. Regulation of 5alpha-reductase isoforms by oxytocin in the rat ventral prostate (2004), Endocrinology, 145, 5767-5773.
[Pratis 2003] Pratis, K.; O'Donnell, L.; Ooi, G.T.; Stanton, P.G.; McLachlan, R.I.; Robertson, D.M. Differential regulation of rat testicular 5alpha-reductase type 1 and 2 isoforms by testosterone and FSH (2003), J. Endocrinol., 176, 393-403.
[Picard 2002a] Picard, F.; Hartmann, R.W. N-Substituted 4-(4-carboxyphenoxy)benzamides.: Synthesis and evaluation as inhibitors of steroid 5alpha-reductase type 1 and 2 (2002), J. Enzyme Inhib. Med. Chem., 17, 187-196.
[Picard 2002b] Picard, F.; Barassin, S.; Mokhtarian, A.; Hartmann, R.W. Synthesis and evaluation of 2'-substituted 4-(4'-carboxy- or 4'-carboxymethylbenzylidene)-N-acylpiperidines: highly potent and in vivo active steroid 5alpha-reductase type 2 inhibitors (2002), J. Med. Chem., 45, 3406-3417.
[Occhiato 2004] Occhiato, E.G.; Guarna, A.; Danza, G.; Serio, M. Selective non-steroidal inhibitors of 5alpha-reductase type 1 (2004), J. Steroid Biochem. Mol. Biol., 88, 1-16.
[Ranjan 2002] Ranjan, M.; Diffley, P.; Stephen, G.; Price, D.; Walton, T.J.; Newton, R.P. Comparative study of human steroid 5alpha-reductase isoforms in prostate and female breast skin tissues: sensitivity to inhibition by finasteride and epristeride (2002), Life Sci., 71, 115-126.
[Mahendroo 2004] Mahendroo, M.; Wilson, J.D.; Richardson, J.A.; Auchus, R.J. Steroid 5alpha-reductase 1 promotes 5alpha-androstane-3alpha,17beta-diol synthesis in immature mouse testes by two pathways (2004), Mol. Cell. Endocrinol., 222, 113-120.
[Basse 2002] Basse, C.W.; Kerschbamer, C.; Brustmann, M.; Altmann, T.; Kahmann, R. Evidence for a Ustilago maydis steroid 5alpha-reductase by functional expression in Arabidopsis det2-1 mutants (2002), Plant Physiol., 129, 717-732.
[Shirakawa 2004] Shirakawa, T.; Okada, H.; Acharya, B.; Zhang, Z.; Hinata, N.; Wada, Y.; Uji, T.; Kamidono, S.; Gotoh, A. Messenger RNA levels and enzyme activities of 5alpha-reductase types 1 and 2 in human benign prostatic hyperplasia (BPH) tissue (2004), Prostate, 58, 33-40.
[Flores 2003] Flores, E.; Cabeza, M.; Quiroz, A.; Bratoeff, E.; Garcia, G.; Ramirez, E. Effect of a novel steroid (PM-9) on the inhibition of 5alpha-reductase present in Penicillium crustosum broths (2003), Steroids, 68, 271-275.
[Woelfling 2004] Woelfling, J.; Hackler, L.; Mernyak, E.; Schneider, G.; Toth, I.; Szecsi, M.; Julesz, J.; Sohar, P.; Csampai, A. Neighboring group participation. Part 15. Stereoselective synthesis of some steroidal tetrahydrooxazin-2-ones, as novel presumed inhibitors of human 5alpha-reductase (2004), Steroids, 69, 451-460.
[Makridakis 2005] Makridakis, N.; Reichardt, J.K. Pharmacogenetic analysis of human steroid 5alpha reductase type II: Comparison of finasteride and dutasteride (2005), J. Mol. Endocrinol., 34, 617-623.
[Guzman 2005] Guzman, D.C.; Mejia, G.B.; Vazquez, I.E.; Garcia, E.H.; del Angel, D.S.; Olguin, H.J. Effect of testosterone and steroids homologues on indolamines and lipid peroxidation in rat brain (2005), J. Steroid Biochem. Mol. Biol., 94, 369-373.
[Rosati 2005] Rosati, F.; Bardazzi, I.; De Blasi, P.; Simi, L.; Scarpi, D.; Guarna, A.; Serio, M.; Racchi, M.L.; Danza, G. 5alpha-Reductase activity in Lycopersicon esculentum: cloning and functional characterization of LeDET2 and evidence of the presence of two isoenzymes (2005), J. Steroid Biochem. Mol. Biol., 96, 287-299.
[Sanchez 2005] Sanchez, P.; Torres, J.M.; Ortega, E. Effects of dihydrotestosterone on brain mRNA levels of steroid 5alpha-reductase isozymes in early postnatal life of rat (2005), Neurochem. Res., 30, 577-581.
[Thomas 2005] Thomas, L.N.; Lazier, C.B.; Gupta, R.; Norman, R.W.; Troyer, D.A.; OBrien, S.P.; Rittmaster, R.S. Differential alterations in 5alpha-reductase type 1 and type 2 levels during development and progression of prostate cancer (2005), Prostate, 63, 231-239.
[Borst 2007] Borst, S.E.; Conover, C.F.; Carter, C.S.; Gregory, C.M.; Marzetti, E.; Leeuwenburgh, C.; Vandenborne, K.; Wronski, T.J. Anabolic effects of testosterone are preserved during inhibition of 5alpha-reductase (2007), Am. J. Physiol. Endocrinol. Metab., 293, E507-E514.
[Rittmaster 2008] Rittmaster, R.S. 5alpha-reductase inhibitors in benign prostatic hyperplasia and prostate cancer risk reduction (2008), Best Pract. Res. Clin. Endocrinol. Metab., 22, 389-402.
[Liu 2008] Liu, S.; Yamauchi, H. Different patterns of 5alpha-reductase expression, cellular distribution, and testosterone metabolism in human follicular dermal papilla cells (2008), Biochem. Biophys. Res. Commun., 368, 858-864.
[Hirata 2007] Hirata, N.; Tokunaga, M.; Naruto, S.; Iinuma, M.; Matsuda, H. Testosterone 5alpha-reductase inhibitory active constituents of Piper nigrum leaf (2007), Biol. Pharm. Bull., 30, 2402-2405.
[McCarthy 2007] McCarthy, A.R.; Hartmann, R.W.; Abell, A.D. Evaluation of 4-substituted bicyclic pyridones as non-steroidal inhibitors of steroid 5alpha-reductase (2007), Bioorg. Med. Chem. Lett., 17, 3603-3607.
[Carneiro 2008] Carneiro, M.M.; Morsch, D.M.; Camargos, A.F.; Reis, F.M.; Spritzer, P.M. Androgen receptor and 5alpha-reductase are expressed in pelvic endometriosis (2008), BJOG, 115, 113-117.
[Onen 2007] Onen, I.H.; Ekmekci, A.; Eroglu, M.; Polat, F.; Biri, H. The association of 5alpha-reductase II (SRD5A2) and 17 hydroxylase (CYP17) gene polymorphisms with prostate cancer patients in the Turkish population (2007), DNA Cell Biol., 26, 100-107.
[Cussenot 2007] Cussenot, O.; Azzouzi, A.R.; Nicolaiew, N.; Mangin, P.; Cormier, L.; Fournier, G.; Valeri, A.; Cancel-Tassin, G. Low-activity V89L variant in SRD5A2 is associated with aggressive prostate cancer risk: an explanation for the adverse effects observed in chemoprevention trials using 5-alpha-reductase inhibitors (2007), Eur. Urol., 52, 1082-1087.
[Sanchez 2008a] Sanchez, P.; Torres, J.M.; Vilchez, P.; Del Moral, R.G.; Ortega, E. Effects of sulpiride on mRNA levels of steroid 5alpha-reductase isozymes in prostate of adult rats (2008), IUBMB Life, 60, 68-72.
[Bratoeff 2007] Bratoeff, E.; Sainz, T.; Cabeza, M.; Heuze, I.; Recillas, S.; Perez, V.; Rodriguez, C.; Segura, T.; Gonzales, J.; Ramirez, E. Steroids with a carbamate function at C-17, a novel class of inhibitors for human and hamster steroid 5alpha-reductase (2007), J. Steroid Biochem. Mol. Biol., 107, 48-56.
[Serfling 2007] Serfling, R.; Shulman, M.; Thompson, G.L.; Xiao, Z.; Benaim, E.; Roehrborn, C.G.; Rittmaster, R. Quantifying the impact of prostate volumes, number of biopsy cores and 5alpha-reductase inhibitor therapy on the probability of prostate cancer detection using mathematical modeling (2007), J. Urol., 177, 2352-2356.
[Tindall 2008] Tindall, D.J.; Rittmaster, R.S. The rationale for inhibiting 5alpha-reductase isoenzymes in the prevention and treatment of prostate cancer (2008), J. Urol., 179, 1235-1242.
[Sanchez 2008b] Sanchez, P.; Torres, J.M.; Gavete, P.; Ortega, E. Effects of swim stress on mRNA and protein levels of steroid 5alpha-reductase isozymes in prefrontal cortex of adult male rats (2008), Neurochem. Int., 52, 426-431.
[Assinder 2008] Assinder, S.J. Oxytocin increases 5alpha -reductase activity of human prostate epithelial cells, but not stromal cells (2008), Prostate, 68, 115-121.
[Oliveira 2008] Oliveira, O.L.; Koff, W.J.; Muraro, F.; Santos, E.B.; Gomes Soares, D.F.; Trindade, V.M. Steroid 5-alpha reductase type 2 activity in biopsies from malignant and normal prostatic tissues (2008), Clin. Chim. Acta, 391, 36-40.
[Tanchuck 2009] Tanchuck, M.A.; Long, S.L.; Ford, M.M.; Hashimoto, J.; Crabbe, J.C.; Roselli, C.E.; Wiren, K.M.; Finn, D.A. Selected line difference in the effects of ethanol dependence and withdrawal on allopregnanolone levels and 5alpha-reductase enzyme activity and expression (2009), Alcohol. Clin. Exp. Res., 33, 2077-2087.
[Walter 2010] Walter, K.N.; Kienzle, F.B.; Frankenschmidt, A.; Hiort, O.; Wudy, S.A.; van der Werf-Grohmann, N.; Superti-Furga, A.; Schwab, K.O. Difficulties in diagnosis and treatment of 5 alpha-reductase type 2 deficiency in a newborn with 46,XY DSD (2010), Horm. Res. Paediatr., 74, 67-71.
[Wang 2010] Wang, X.; Liao, J.; Yin, D.; Zhan, F.; Dai, S.; Xie, G.; Sang, X. Establishment of a novel model for studying the effects of extracts of Chinese herb medicine on human type II 5alpha-reductase in vitro. (2010), Yakugaku Zasshi, 130, 1207-1214.
[Lin 2010] Lin, S.F.; Lin, Y.H.; Lin, M.; Kao, Y.F.; Wang, R.W.; Teng, L.W.; Chuang, S.H.; Chang, J.M.; Yuan, T.T.; Fu, K.C.; Huang, K.P.; Lee, Y.S.; Chiang, C.C.; Yang, S.C.; Lai, C.L.; Liao, C.B.; Chen, P.; Lin, Y.S.; Lai, K.T.; Huang, H.J.; Yang, J.Y.; Liu, C.W.; Wei, W.Y.; Chen, C.K.; Hiipakka, R.A.; Liao, S.; Huang, J.J. Synthesis and structure-activity relationship of 3-O-acylated (-)-epigallocatechins as 5?-reductase inhibitors (2010), Eur. J. Med. Chem., 45, 6068-6076.
[Tesone 2012] Tesone, A.J.; Regueira, E.; Canosa, L.F.; Ceballos, N.R. 5alpha-Reductase, an enzyme regulating glucocorticoid action in the testis of Rhinella arenarum (Amphibia: Anura) (2012), Gen. Comp. Endocrinol., 176, 500-506.
[Sanchez 2012] Sanchez, P.; Torres, J.M.; del Moral, R.G.; de Dios Luna, J.; Ortega, E. Steroid 5alpha-reductase in adult rat brain after neonatal testosterone administration (2012), IUBMB Life, 64, 81-86.
[Bae 2012] Bae, M.; Woo, M.; Kusuma, I.W.; Arung, E.T.; Yang, C.H.; Kim, Y.U. Inhibitory effects of isoflavonoids on rat prostate testosterone 5alpha-reductase (2012), J. Acupunct. Meridian Stud., 5, 319-322.
[Lee 2012] Lee, S.; Lee, D.; Lee, J.; Lee, W.; Chung, B.; Choi, M. Comparative GC-MS based in vitro assays of 5alpha-reductase activity using rat liver S9 fraction (2012), Mass Spectrom. Lett., 3, 21-24.
[Sanchez 2013] Sanchez, P.; Torres, J.M.; Castro, B.; Del Moral, R.G.; de Dios Luna, J.; Ortega, E. Steroid 5alpha-reductase in adult rat brain after neonatal dihydrotestosterone administration (2013), Neurochem. Res., 38, 557-563.
[Sharif 2013] Sharif, A.; Shoae-Hassani, A.; Sharif, S.; Banafshe, H.R.; Mortazavi-Tabatabaei, S.A.; Verdi, J. 5alpha-reductase 1 regulates spinal cord testosterone after morphine administration (2013), Neurol. Sci., 34, 19-23.
[Li 2011] Li, J.; Ding, Z.; Wang, Z.; Lu, J.F.; Maity, S.N.; Navone, N.M.; Logothetis, C.J.; Mills, G.B.; Kim, J. Androgen regulation of 5alpha-reductase isoenzymes in prostate cancer: implications for prostate cancer prevention (2011), PLoS ONE, 6, e28840.
[Arellano 2011] Arellano, Y.; Bratoeff, E.; Garrido, M.; Soriano, J.; Heuze, Y.; Cabeza, M. New ester derivatives of dehydroepiandrosterone as 5alpha-reductase inhibitors (2011), Steroids, 76, 1241-1246.
[Srivilai 2017a] Srivilai, J.; Rabgay, K.; Khorana, N.; Waranuch, N.; Nuengchamnong, N.; Wisuitiprot, W.; Chuprajob, T.; Changtam, C.; Suksamrarn, A.; Chavasiri, W.; Sornkaew, N.; Ingkaninan, K. Anti-androgenic curcumin analogues as steroid 5-alpha reductase inhibitors (2017), Med. Chem. Res., 26, 1550-1556.
[Srivilai 2017b] Srivilai, J.; Rabgay, K.; Khorana, N.; Waranuch, N.; Nuengchamnong, N.; Wisuitiprot, W.; Chuprajob, T.; Changtam, C.; Suksamrarn, A.; Chavasiri, W.; Sornkaew, N.; Ingkaninan, K. Anti-androgenic curcumin analogues as steroid 5-alpha reductase inhibitors (2017), Med. Chem. Res., 26, 1550-1556 .
[Wu 2017] Wu, Y.; Li, L.; Zhou, S.; Shen, Q.; Lin, H.; Zhu, Q.; Sun, J.; Ge, R.S. Apigenin inhibits rat neurosteroidogenic 5alpha-reductase 1 and 3alpha-hydroxysteroid dehydrogenase (2017), Neurochem. Int., 110, 84-90 .
[Karnsomwan 2017] Karnsomwan, W.; Netcharoensirisuk, P.; Rungrotmongkol, T.; De-Eknamkul, W.; Chamni, S. Synthesis, biological evaluation and molecular docking of avicequinone C analogues as potential steroid 5alpha-reductase inhibitors (2017), Chem. Pharm. Bull., 65, 253-260 .
[Gent 2019] Gent, R.; du Toit, T.; Swart, A.C. 11alpha-Hydroxyprogesterone, a potent 11alpha-hydroxysteroid dehydrogenase inhibitor, is metabolised by steroid-5alpha-reductase and cytochrome P450 17alpha-hydroxylase/17,20-lyase to produce C11alpha-derivatives of 21-deoxycortisol and 11-hydroxyandrostenedione in vitro (2019), J. Steroid Biochem. Mol. Biol., 191, 105369 .